# Lercanidipine Action Pathway (SMP0126327, PW127920)

Organism: Homo sapiens
Category: Drug Action

## Proteins
Myosin light chain kinase, smooth muscle (MYLK, Q15746); Voltage-dependent L-type calcium channel subunit beta-1 (CACNB1, Q02641); Voltage-dependent L-type calcium channel subunit alpha-1C (CACNA1C, Q13936); Myosin light chain 3 (MYL3, P08590); Inositol 1,4,5-trisphosphate receptor type 1 (ITPR1, Q14643); Voltage-dependent calcium channel subunit alpha-2/delta-1 (CACNA2D1, P54289); Calmodulin; Kinase

## Genes in the diagram
PPP1CB, CALM1

## Compounds and other labels in the diagram
Activation; Calcium; Inhibition; Lercanidipine; Magnesium; Manganese; Protein

## Description
Lercanidipine is a calcium channel blocker of the dihydropyridine class for the management of hypertension. It can be found under the brand name Zanidip. Lercanidipine, a dihydropyridine calcium-channel blocker, is used alone or with an angiotensin-converting enzyme inhibitor, to treat hypertension, chronic stable angina pectoris, and Prinzmetal's variant angina. Lercanidipine is similar to other peripheral vasodilators. Lercanidipine inhibits the influx of extra cellular calcium across the myocardial and vascular smooth muscle cell membranes possibly by deforming the channel, inhibiting ion-control gating mechanisms, and/or interfering with the release of calcium from the sarcoplasmic reticulum. The decrease in intracellular calcium inhibits the contractile processes of the myocardial smooth muscle cells, causing dilation of the coronary and systemic arteries, increased oxygen delivery to the myocardial tissue, decreased total peripheral resistance, decreased systemic blood pressure, and decreased afterload. Possible side effects of using lercanidipine may include headaches, palpitations, flushing, and oedema.

## References
PMID 29126136, PMID 17073884, PMID 16679299, PMID 3417683, PMID 3357795, PMID 2789520, PMID 10198165, PMID 8575746, PMID 9160829, PMID 6385987, PMID 7925473, PMID 12508121, PMID 2843813